N-Acyl-L-aspartate
KEGG compound C02715

Properties:
- Formula: C5H6NO5R

Reactions:
- N-Acyl-L-aspartate + H2O <=> Carboxylate + L-Aspartate (R00546, EC 3.5.1.15)

Comment:
- Generic compound in reaction hierarchy

Cross-references:
- PubChem: 5678
- ChEBI: 21647
